EC 3.2.1.24, alpha-mannosidase (SABIO-RK enzyme)
Other names: alpha-D-mannoside mannohydrolase; alpha-D-mannosidase; p-nitrophenyl-alpha-mannosidase; alpha-D-mannopyranosidase; 1,2-alpha-mannosidase; 1,2-alpha-D-mannosidase; exo-alpha-mannosidase
Class: Hydrolases > Glycosidases > Hydrolysing O-glycosyl compounds

Reactions measured:
- H2O + p-Nitrophenyl-alpha-D-mannoside <-> alpha-D-Mannose + p-Nitrophenol